Caption: Possible mechanisms of statin-induced muscle injury. The possible mechanisms of muscle damage caused by statins include lowering cholesterol to affect membrane stability, reducing protein isoprenylation to affect cell function, affecting lactate transporters to cause lactate accumulation in muscle cells, affecting the AKT signaling pathway to cause autophagy, activating the ubiquitin-proteasome system to cause protein degradation, inducing mitochondrial and sarcoplasmic reticulum dysfunction through oxidative stress and calcium ion imbalance to induce cell apoptosis, and immune-mediated anti HMGCR myopathy
Paper: Personalized statin therapy: Targeting metabolic processes to modulate the therapeutic and adverse effects of statins. Zhuangqi Shi, et al. Heliyon. 2025 Jan 15;11(1). PMC11761934, F3
Pathway figure: Possible mechanisms of statin-induced muscle injury
